PAX1: pathway-derived functional interactions
Reactome functional interaction network. Organism: Homo sapiens.

- PAX1 acts on [expression control] PDGFRA, VHL.
- PAX1 is acted on by [expression control] CTBP2, TCF12.